# POU2F1 (POU class 2 homeobox 1)

Organism: Homo sapiens
Source: TRRUST v2
Content: regulatory links found by sentence-based text mining and checked by hand

Activated targets (9):
- CCND1 (cyclin D1): PMID 12391146
- GADD45A (growth arrest and DNA damage inducible alpha): PMID 11525640, 11420680
- IL2 (interleukin 2): PMID 11781715, 9135552
- LCT (lactase): PMID 20960210
- LGALS4 (galectin 4): PMID 12391146
- MAD2L1 (mitotic arrest deficient 2 like 1): PMID 15563594
- PTGIR (prostaglandin I2 receptor): PMID 19118563
- TK1 (thymidine kinase 1): PMID 15831936
- UGT2B7 (UDP glucuronosyltransferase family 2 member B7): PMID 10779377

Repressed targets (3):
- HBG1 (hemoglobin subunit gamma 1): PMID 2336386
- IL4 (interleukin 4): PMID 11781715
- VCAM1 (vascular cell adhesion molecule 1): PMID 9694713

Targets reported both ways (3):
- TWIST1 (twist family bHLH transcription factor 1): PMID 23836662
- VWF (von Willebrand factor): PMID 7507210, 9694713
- SNAI2 (snail family transcriptional repressor 2): PMID 23836662

Targets, direction not stated (23):
- AR (androgen receptor): PMID 21387309
- TXNRD1 (thioredoxin reductase 1): PMID 11375392
- IL5 (interleukin 5): PMID 10491186
- HPGDS (hematopoietic prostaglandin D synthase): PMID 10998423
- SDC4 (syndecan 4): PMID 19212692
- GFI1B (growth factor independent 1B transcriptional repressor): PMID 19965638
- GCM1 (GCM transcription factor 1): PMID 11071865
- CDX2 (caudal type homeobox 2): PMID 16278805
- GATA1 (GATA binding protein 1): PMID 7499351
- SPP1 (secreted phosphoprotein 1): PMID 11126367
- ID1 (inhibitor of DNA binding 1): PMID 19212692
- ST6GAL1 (ST6 beta-galactoside alpha-2,6-sialyltransferase 1): PMID 10814704
- BDKRB1 (bradykinin receptor B1): PMID 10842322
- GNRH1 (gonadotropin releasing hormone 1): PMID 15319450
- H2BC21 (H2B clustered histone 21): PMID 10064132, 2007132
- POU2AF1 (POU class 2 homeobox associating factor 1): PMID 11847120
- TRA (T cell receptor alpha locus): PMID 11385613
- PLAU (plasminogen activator, urokinase): PMID 10951201
- SNAPC1 (small nuclear RNA activating complex polypeptide 1): PMID 9644240
- RRM2B (ribonucleotide reductase regulatory TP53 inducible subunit M2B): PMID 11978967
- CAPN6 (calpain 6): PMID 21255642
- RPTOR (regulatory associated protein of MTOR complex 1): PMID 21060808
- IL2RA (interleukin 2 receptor subunit alpha): PMID 9135552
